2-Aminopurine
Gallus gallus, Comparative Toxicogenomics Database, MeSH D015075

Interactions in context:
- [Poly I-C co-treated with 2-Aminopurine] results in decreased expression of IFNA3 mRNA (PMID 23405061)
- [Poly I-C co-treated with 2-Aminopurine] results in decreased expression of IFNW1 mRNA (PMID 23405061)
- 2-Aminopurine inhibits the reaction [FSL-1 lipoprotein, synthetic results in increased expression of TLR1 mRNA] (PMID 23405061)
- 2-Aminopurine inhibits the reaction [Pam(3)CSK(4) peptide results in increased expression of TLR1 mRNA] (PMID 23405061)
- 2-Aminopurine inhibits the reaction [FSL-1 lipoprotein, synthetic results in increased expression of TLR2 mRNA] (PMID 23405061)
- 2-Aminopurine inhibits the reaction [Pam(3)CSK(4) peptide results in increased expression of TLR2 mRNA] (PMID 23405061)
- [FSL-1 lipoprotein, synthetic co-treated with 2-Aminopurine] results in increased expression of TLR2A mRNA (PMID 23405061)
- [Poly I-C co-treated with 2-Aminopurine] results in decreased expression of TLR3 mRNA (PMID 23405061)
- 2-Aminopurine inhibits the reaction [Lipopolysaccharides results in increased expression of TLR4 mRNA] (PMID 23405061)
- 2-Aminopurine inhibits the reaction [FSL-1 lipoprotein, synthetic results in increased expression of TLR6 mRNA] (PMID 23405061)
- 2-Aminopurine inhibits the reaction [resiquimod results in increased expression of TLR7 mRNA] (PMID 23405061)
